Piperideine (cpd03691) in ModelSEED biochemistry

formula C5H10N, charge 1, mass 84.0; SMILES C1=[NH+]CCCC1; InChIKey DWKUKQRKVCMOLP-UHFFFAOYSA-O

Synonyms: 1-Piperideine; 1-piperideine; 2,3,4,5-tetrahydropyridin-1-ium; 2,3,4,5-tetrahydropyridinium; delta1-piperideine

KEGG C06181; MetaCyc CPD-11764; ChEBI 144897; BiGG pprdn

Formed in:
- Cadaverine => Piperideine (rxn02605)
- Lupinate => Piperideine (rxn04570)
- 5-Aminopentanal <=> H2O + Piperideine (rxn04572)
- (-)-Sedamine => (E)-Cinnamate + Piperideine (rxn12072)
- CoA + Lobelanine => (E)-Cinnamate + Benzoyl-CoA + Piperideine (rxn12073)
- 2-Oxoglutarate + Cadaverine <=> H2O + L-Glutamate + Piperideine (rxn12741)
- NADH + 2 H+ + 5-Aminopentanoate => 2 H2O + NAD + Piperideine (rxn12742, EC 1.5.1.-)
- O2 + Cadaverine => NH3 + H2O2 + Piperideine (rxn13825)
- Cadaverine + Deaminated-Amine-Donors <=> H2O + H+ + Piperideine + Aminated-Amine-Donors (rxn21158, EC 2.6.1.-)
Consumed in:
- H+ + Niacin + Piperideine => CO2 + Anabasine (rxn03477)
- H2O + Acetoacetyl-CoA + Piperideine => CoA + CO2 + Pelletierine (rxn03478)
- Piperideine + Pelletierine <=> Anapheline (rxn03479)
- 2 H2O + Piperideine <=> H+ + delta-aminovalerate (rxn13921)
- H+ + Niacin + Piperideine => CO2 + (-)-Anabasine (rxn15519)
- 2 H+ + Piperideine <=> Piperidine (rxn15922)